MNXR177713: Long-chain-fatty-acid--acyl-carrier protein ligase

Reaction: diphosphate (MNXM11) + AMP (MNXM728294) + Saturated-Fatty-Acyl-ACPs (MNXM739118) = ATP (MNXM3) + Fatty-Acids (MNXM728578) + ACP (MNXM740696)
Not balanced or not checked.
EC numbers: 6.2.1.20 (long-chain-fatty-acid--[acyl-carrier-protein] ligase)

The same reaction in each source database:
- ModelSEED rxn26355 (Long-chain-fatty-acid--acyl-carrier protein ligase; RXN0-5513.c): ATP + ACP + Fatty-Acids = PPi + AMP + Saturated-Fatty-Acyl-ACPs
- ModelSEED rxn26356 (Long-chain-fatty-acid--acyl-carrier protein ligase; RXN0-5513.p): ATP + ACP + Fatty-Acids = PPi + AMP + Saturated-Fatty-Acyl-ACPs
